Gene-Metabolite Network Analysis Revealed Tissue-Specific Accumulation of Therapeutic Metabolites in Mallotus japonicus
Gene-Metabolite Network Analysis Revealed Tissue-Specific Accumulation of Therapeutic Metabolites in Mallotus japonicus. Megha Rai, et al. Int J Mol Sci. 2021 Aug;22(16):8835. PMC8396295, F7

Unigenes associated with the biosynthesis of rutin and their expression levels across different tissues of Mallotus japonicus. (a) Proposed rutin biosynthetic pathway and related metabolites in M. japonicus. ‘*’, ‘#’, and ‘$’ represent the metabolite features mapped to the KNApSAcK database, KEGG database, and MS2-based fragmentation data in the M. japonicus metabolome database, respectively; (b) Heatmap representing the expression of transcripts assigned to the rutin biosynthetic pathway in M. japonicus. Abbreviations: PAL/PTAL: phenylalanine/tyrosine ammonia-lyase, 4CL: 4-coumarate: CoA ligase, cinnamoyl-CoA reductase, COMT: caffeic acid OMT, CcoAOMT: caffeoyl-CoA OMT, CAD: cinnamyl alcohol dehydrogenase, PER: peroxidase, DCHS: 6′-deoxychalcone synthase, CHI: chalcone isomerase, F3H: flavanone-3-hydroxylase, F3′H: flavonoid-3′-hydroxylase, F3′5′H: flavonoid-3′,5′-hydroxylase, FLS: flavonol synthase, DFR: dihydroflavonol 4-reductase. ML: Mature leaf, YS: Young stem, YL: Young leaf, CC: Central cylinder, MS: Mature stem, INF: Inflorescence, and BK: Bark.

Automatic matches of the figure's words to Homo sapiens gene names (unchecked): CAD, COMT, HLA-DRB1
